citronellol/citronellal dehydrogenase
KEGG ortholog K13775
Symbol: atuG

## Reactions catalysed
  (R)-(+)-Citronellal + NAD+ + H2O <=> Citronellate + NADH + H+ (R08087)
  (S)-(-)-Citronellal + NAD+ + H2O <=> Citronellate + NADH + H+ (R08096)
  beta-Citronellol + NAD+ <=> (R)-(+)-Citronellal + NADH + H+ (R10125)
  (-)-Citronellol + NAD+ <=> (S)-(-)-Citronellal + NADH + H+ (R10126)

## Pathways
  Pinene, camphor and geraniol degradation (map00907)
  Biosynthesis of secondary metabolites (map01110)
  Microbial metabolism in diverse environments (map01120)

## Genes in model organisms
  Mycobacterium tuberculosis H37Rv: Rv3224
  Pseudomonas aeruginosa PAO1: atuG

## Cross-references
  COG: COG1028
  GO: 0034821 0034822

## References
  Forster-Fromme K et al. Identification of genes and proteins necessary for catabolism of acyclic terpenes and leucine/isovalerate in Pseudomonas aeruginosa. Appl Environ Microbiol 72:4819-28 (2006) doi:10.1128/AEM.00853-06
